SSTR2
Type: protein
Organism: Homo sapiens
Identifier: P30874
Protein name: Somatostatin receptor type 2

Curated causal relations that act on it:
- lanreotide (chemical) up-regulates the activity of SSTR2 by chemical activation.
  Evidence (PMID 25060168; Homo sapiens): Octreotide long-acting release (LAR) and lanreotide Autogel (ATG) are the two somatostatin analogs currently approved for treatment of acromegaly and neuroendocrine tumors (NETs). The strength of these drugs has been their specificity for somatostatin receptor subtype 2.
- somatostatin (small molecule) up-regulates the activity of SSTR2 by chemical activation.
  Evidence (PMID 31160049; Homo sapiens, HEK-293A cell; Ligand-GPCR dataset): Here we systematically quantified ligand-induced interactions between 148 GPCRs and all 11 unique G alpha subunit C-termini. For each receptor, we probed chimeric G alpha subunit activation via a transforming growth factor-alpha (TGF alpha) shedding response in HEK293 cells lacking endogenous Gq/11- and G12/13- signaling.   We defined positive coupling if any member of the subfamily scored LogRAi ≥ -1 and negative coupling if all of the members scored LogRAi < -1 (Figure 3A-B). ROC analysis gives AUC = 0.78 (Figure S4A) when considering high-confidence known coupling data and suggested a threshold of LogRAi ≥ -1.0 for defining true couplings.   The score associated to this interaction has a LogRAi ≥ -1.0.
- HIVEP2 (Transcription factor HIVEP2) increases the expression of SSTR2 by transcriptional regulation.
  Evidence (PMID 10207097; Mus musculus, Neuro-2a cell): Activation of somatostatin receptor II expression by transcription factors MIBP1 and SEF-2 in the murine brain.
- TCF4 (Transcription factor 4) increases the expression of SSTR2 by transcriptional regulation.
  Evidence (PMID 10207097; Mus musculus, Neuro-2a cell): Activation of somatostatin receptor II expression by transcription factors MIBP1 and SEF-2 in the murine brain.